# SCARB2
Organism: Homo sapiens

Complexes listed under this subunit:
GBA1, SCARB2 [PDB, hu.MAP3; PDB:9fjf]
SCARB2 x6 [PDB; PDB:4f7b, PDB:5xbm, PDB:5uph, PDB:4tw2, PDB:4tw0, PDB:4tvz]